L-isoleucine biosynthesis in Limnospira platensis (Arthrospira platensis)

Class: Amino-acid biosynthesis

Sub-pathway: L-isoleucine from 2-oxobutanoate
Step 1 of 4: Acetolactate synthase, gene ilvY, UniProt P27868, EC 2.2.1.6
  2 pyruvate + H(+) = (2S)-2-acetolactate + CO2 [RHEA:25249]
  Cofactors: Mg(2+), thiamine diphosphate
